Reaction: D-Urobilinogen + 2 H+ <=> I-Urobilinogen
KEGG reaction R06256

Equation:
D-Urobilinogen + 2 H+ <=> I-Urobilinogen

Compounds:
* H+ (C00080, H)
* I-Urobilinogen (C05790, C33H44N4O6)
* D-Urobilinogen (C05791, C33H42N4O6)

Substrate-product pairs:
* I-Urobilinogen / D-Urobilinogen (RC01618)

Pathways:
* Porphyrin metabolism (map00860)
